MNXR201073: reaction in the MetaNetX namespace

Reaction: formaldehyde + H(+) + dUMP + NADPH = dTMP + NADP(+) + H2O
Mass and charge balanced.

The same reaction in each source database:
- Rhea 68268: dUMP + formaldehyde + NADPH + H(+) = dTMP + NADP(+) + H2O
